Organism: Homo sapiens

## Transport
Mycophenolic acid: Blood Vessel => Intestine, Epithelial Cell, Cytosol; transporter in Liver, Hepatocyte, Cell Membrane
Mycophenolate mofetil: Intestine, Cytosol => Liver, Hepatocyte, Cytosol; transporter in Liver, Hepatocyte, Cell Membrane
Rosiglitazone: Extracellular Space => Liver, Cytoplasm; transporter in Liver, Hepatocyte, Cell Membrane
SN-38: Extracellular Space => Liver, Cytoplasm; transporter in Liver, Hepatocyte, Cell Membrane
Simvastatin: Extracellular Space => Liver, Cytoplasm (Active); transporter in Cell Membrane
Cangrelor: Blood Vessel => Liver (Active); transporter in Liver, Basolateral cell membrane
Clopidogrel: Blood Vessel => Liver (Active); transporter in Liver, Basolateral cell membrane
Atorvastatin: Extracellular Space => Cytoplasm; transporter in Cell Membrane

## Function
Mediates the Na(+)-independent transport of organic anions such as pravastatin, taurocholate, methotrexate, dehydroepiandrosterone sulfate, 17-beta-glucuronosyl estradiol, estrone sulfate, prostaglandin E2, thromboxane B2, leukotriene C3, leukotriene E4, thyroxine and triiodothyronine. May play an important role in the clearance of bile acids and organic anions from the liver

Enzyme or complex: Solute carrier organic anion transporter family member 1B1 (SLCO1B1, UniProt Q9Y6L6)